# ATP + L-Alanine <=> Diphosphate + (L-Alanyl)adenylate
KEGG reaction R12725

## Equation
ATP + L-Alanine <=> Diphosphate + (L-Alanyl)adenylate

## Compounds
  ATP (C00002, C10H16N5O13P3)
  Diphosphate (C00013, H4P2O7)
  L-Alanine (C00041, C3H7NO2)
  (L-Alanyl)adenylate (C22363, C13H19N6O8P)

## Enzymes
  L-alanine---[L-alanyl-carrier protein] ligase (EC 6.2.1.67)
